MNXR205933: reaction in the MetaNetX namespace

Reaction: 1-Hexadecenoylglycerophosphoethanolamine (C16:1 Pe, Delta 9) + cholesterol ester = cholesterol + 1,2-distearoylphosphatidylethanolamine
Not balanced or not checked.
Compounds:
- 1-Hexadecenoylglycerophosphoethanolamine (C16:1 Pe, Delta 9) (MNXM1560718; vmhM:pe161_hs), C21H42NO7P, charge 0, SMILES CCCCCCC=CCCCCCCCC(=O)OCC(O)COP(=O)(O)OCCN
- cholesterol ester (MNXM1564118; vmhM:xolest2_hs), C28H45O2*, charge 0, SMILES [*]C(=O)O[C@H]1CC[C@@]2(C)C(=CC[C@H]3[C@@H]4CC[C@H]([C@H](C)CCCC(C)C)[C@@]4(C)CC[C@@H]32)C1
- cholesterol (MNXM726122; chebi:16113), C27H46O, charge 0, SMILES CC(C)CCC[C@@H](C)[C@H]1CC[C@H]2[C@@H]3CC=C4C[C@@H](O)CC[C@]4(C)[C@H]3CC[C@]12C
- 1,2-distearoylphosphatidylethanolamine (MNXM733922; chebi:47764), C41H82NO8P, charge 0, SMILES CCCCCCCCCCCCCCCCCC(=O)OCC(COP(=O)(O)OCCN)OC(=O)CCCCCCCCCCCCCCCCC

The same reaction in each source database:
- VMH LCAT56e: cholesterol + phosphatidylethanolamine => cholesterol ester + 1-Hexadecenoylglycerophosphoethanolamine (C16:1 Pe, Delta 9)
